Pathway figure: Complement-targeted therapeutics
Paper: Complement-targeted therapeutics. Daniel Ricklin, et al. Nat Biotechnol. ;25(11):1265-1275. PMC2966895, Figure 2
Possible Homo sapiens genes, matched automatically to the figure's text: C3, C2, CP, C4B, C4A, C1S, SMCP, CR1, CD59

Caption: (a) The complement cascade after activation by pathogens. In addition to a low level of constant activation by the alternative pathway (AP; tick-over via hydrolyzed C3 (C3w) results in the formation of the initial C3 convertase C3wBb), the complement cascade is usually activated by antibody complexes (classical pathway) or high-density mannose (lectin pathway) on the surface of pathogens. This activation leads to the formation of the C3 convertases C4bC2a and C3wBb, which cleave native C3 to C3b and C3a. Deposition of C3b on cell surfaces via its thioester group initiates the cleavage of more C3 (the amplification loop via the final AP C3 convertase C3bBb), opsonization and phagocytosis, as well as lysis as a result of the formation of the membrane attack complex (MAC). In addition, the anaphylatoxins C3a and C5a are released and trigger further immune reactions upon binding to their receptors (C3aR, C5aR, C5L2). These combined actions of complement lead to the elimination of pathogenic cells. Recently, studies have shown that some steps of the cascade can be directly initiated by certain proteolytic enzymes (the extrinsic protease pathway) or by MBL/MASP (the C2 bypass pathway). Furthermore, the regulatory protein properdin may propagate and stabilize the formation of C3 convertases on the surface of the cell. Protein conversions are shown as black arrows and enzymatic reactions as green arrows. (b) Regulation, deactivation and inhibition of the complement cascade on host cells by natural regulators and complement-specific therapeutics. Several pathogenic processes and diseases are the result of an erroneous activation or insufficient downregulation of the complement cascade. Under normal conditions, any host-associated C3 convertase (C3bBb) undergoes an accelerated decay mediated by complement receptor 1 (CR1), decay accelerating factor (DAF), C4b-binding protein (C4BP) or factor H (fH). C3b is degraded to inactive iC3b by factor I in a reaction that requires as cofactor CR1, fH, C4BP or membrane cofactor protein (MCP). In addition, CD59 prevents the formation of the MAC. Some of the therapeutic interventions focus on increasing this downregulation by using soluble forms of these regulators (that is, sCR1, sDAF, sMCP, sCD59). Other approaches involve the substitution of the natural C1 inhibitor (C1-INH), the inhibition of the central conversion of C3 to C3b and C3a (compstatin), blockage of C5 or C5a by antibodies, and the suppression of anaphylatoxic signaling by C5a receptor antagonists. For clarity, only the regulation of the alternative pathway, which may contribute up to ~80% of all complement activity, is shown here. The C3 convertase of the classical pathway (C4bC2a), as well as the C5 convertases (C4bC2aC3b and C3bC3bBb), can be modulated by the same regulators and drug compounds. Therapeutic modulators in clinical trials or late preclinical development are indicated in red, with the circled letter referring to the corresponding drug class in and and the main text.
